Curated chemical-gene interactions, Comparative Toxicogenomics Database
Organism: Drosophila melanogaster

The compound results in increased expression of mRNA:
- Ama, Cpr49Ac, Cyp309a1, Diedel, Fbp1, Fbp2, fit, Gba1a, GstD5, Lip3, Lsp1alpha, Lsp1beta, Lsp1gamma, Lsp2, Obp99b, p38b, p53, RSG7, Srr, TotA, TotC, TotM, TotX, Tsp42Ep (PMID 28621308)
- Hsp26, Hsp60A, Hsp83 (PMID 19118569)
- Hsp70Bc (PMID 20188393)

The compound results in decreased expression of mRNA:
- AttA, AttC, DptB, Mtk (PMID 28621308)

The compound results in increased activity of protein:
- Cat, Sod1, Trxr1 (PMID 19118569)

Interactions in context:
- 5-HT1B gene polymorphism affects the susceptibility to the compound (PMID 28013218)
- ABD-B gene polymorphism affects the susceptibility to the compound (PMID 28013218)
- BOI gene polymorphism affects the susceptibility to the compound (PMID 28013218)
- Benzene affects the reaction [the compound results in increased activity of CAT protein] (PMID 20188393)
- the compound affects the reaction [Benzene results in increased activity of CAT protein] (PMID 20188393)
- [the compound co-treated with Benzene] affects the reaction [Xylenes results in increased activity of CAT protein] (PMID 20188393)
- [the compound co-treated with Xylenes] affects the reaction [Benzene results in increased activity of CAT protein] (PMID 20188393)
- [Xylenes co-treated with Benzene] affects the reaction [the compound results in increased activity of CAT protein] (PMID 20188393)
- [Xylenes co-treated with the compound] affects the reaction [Benzene results in increased activity of CAT protein] (PMID 20188393)
- CATO gene polymorphism affects the susceptibility to the compound (PMID 28013218)
- CHM gene polymorphism affects the susceptibility to the compound (PMID 28013218)
- CNK gene polymorphism affects the susceptibility to the compound (PMID 28013218)
- CYP6A21 gene polymorphism affects the susceptibility to the compound (PMID 28013218)
- DNC gene polymorphism affects the susceptibility to the compound (PMID 28013218)
- FILI gene polymorphism affects the susceptibility to the compound (PMID 28013218)
- GEN gene polymorphism affects the susceptibility to the compound (PMID 28013218)
- Benzene affects the reaction [the compound results in increased expression of HSP26 mRNA] (PMID 20188393)
- the compound affects the reaction [Benzene results in increased expression of HSP26 mRNA] (PMID 20188393)
- [the compound co-treated with Benzene] affects the reaction [Xylenes results in increased expression of HSP26 mRNA] (PMID 20188393)
- [the compound co-treated with Xylenes] affects the reaction [Benzene results in increased expression of HSP26 mRNA] (PMID 20188393)
- [Xylenes co-treated with Benzene] affects the reaction [the compound results in increased expression of HSP26 mRNA] (PMID 20188393)
- [Xylenes co-treated with the compound] affects the reaction [Benzene results in increased expression of HSP26 mRNA] (PMID 20188393)
- Benzene affects the reaction [the compound results in increased expression of HSP70BC mRNA] (PMID 20188393)
- the compound affects the reaction [Benzene results in increased expression of HSP70BC mRNA] (PMID 20188393)
- [the compound co-treated with Benzene] affects the reaction [Xylenes results in increased expression of HSP70BC mRNA] (PMID 20188393)
- [the compound co-treated with Xylenes] affects the reaction [Benzene results in increased expression of HSP70BC mRNA] (PMID 20188393)
- [Xylenes co-treated with Benzene] affects the reaction [the compound results in increased expression of HSP70BC mRNA] (PMID 20188393)
- [Xylenes co-treated with the compound] affects the reaction [Benzene results in increased expression of HSP70BC mRNA] (PMID 20188393)
- Benzene affects the reaction [the compound results in increased expression of HSP83 mRNA] (PMID 20188393)
- the compound affects the reaction [Benzene results in increased expression of HSP83 mRNA] (PMID 20188393)
- [the compound co-treated with Benzene] affects the reaction [Xylenes results in increased expression of HSP83 mRNA] (PMID 20188393)
- [the compound co-treated with Xylenes] affects the reaction [Benzene results in increased expression of HSP83 mRNA] (PMID 20188393)
- [Xylenes co-treated with Benzene] affects the reaction [the compound results in increased expression of HSP83 mRNA] (PMID 20188393)
- [Xylenes co-treated with the compound] affects the reaction [Benzene results in increased expression of HSP83 mRNA] (PMID 20188393)
- HTT gene polymorphism affects the susceptibility to the compound (PMID 28013218)
- MSN gene polymorphism affects the susceptibility to the compound (PMID 28013218)
- OC gene polymorphism affects the susceptibility to the compound (PMID 28013218)
- OTK2 gene polymorphism affects the susceptibility to the compound (PMID 28013218)
- P38B gene mutant form affects the susceptibility to the compound (PMID 28621308)
- PPN gene polymorphism affects the susceptibility to the compound (PMID 28013218)
- PROSALPHA5 gene polymorphism affects the susceptibility to the compound (PMID 28013218)
- PROSAP gene polymorphism affects the susceptibility to the compound (PMID 28013218)
- QIN gene polymorphism affects the susceptibility to the compound (PMID 28013218)
- RGK1 gene polymorphism affects the susceptibility to the compound (PMID 28013218)
- RGK2 gene polymorphism affects the susceptibility to the compound (PMID 28013218)
- RHOGEF64C gene polymorphism affects the susceptibility to the compound (PMID 28013218)
- RIM2 gene polymorphism affects the susceptibility to the compound (PMID 28013218)
- SEMA2A gene polymorphism affects the susceptibility to the compound (PMID 28013218)
- SHAWN gene polymorphism affects the susceptibility to the compound (PMID 28013218)
- SHEP gene polymorphism affects the susceptibility to the compound (PMID 28013218)
- SHN gene polymorphism affects the susceptibility to the compound (PMID 28013218)
- Benzene affects the reaction [the compound results in increased activity of SOD1 protein] (PMID 20188393)
- the compound affects the reaction [Benzene results in increased activity of SOD1 protein] (PMID 20188393)
- [the compound co-treated with Benzene] affects the reaction [Xylenes results in increased activity of SOD1 protein] (PMID 20188393)
- [the compound co-treated with Xylenes] affects the reaction [Benzene results in increased activity of SOD1 protein] (PMID 20188393)
- [Xylenes co-treated with Benzene] affects the reaction [the compound results in increased activity of SOD1 protein] (PMID 20188393)
- [Xylenes co-treated with the compound] affects the reaction [Benzene results in increased activity of SOD1 protein] (PMID 20188393)
- SPRI gene polymorphism affects the susceptibility to the compound (PMID 28013218)
- SRP54K gene polymorphism affects the susceptibility to the compound (PMID 28013218)
- SWIM gene polymorphism affects the susceptibility to the compound (PMID 28013218)
- TOLL-4 gene polymorphism affects the susceptibility to the compound (PMID 28013218)
- TRXR2 gene polymorphism affects the susceptibility to the compound (PMID 28013218)
- TUN gene polymorphism affects the susceptibility to the compound (PMID 28013218)
- TYLER gene polymorphism affects the susceptibility to the compound (PMID 28013218)
- UPSET gene polymorphism affects the susceptibility to the compound (PMID 28013218)
- VHASFD gene polymorphism affects the susceptibility to the compound (PMID 28013218)
- WRY gene polymorphism affects the susceptibility to the compound (PMID 28013218)

Effects on cell and tissue processes:
- P38B gene mutant form affects the reaction [the compound results in increased negative gravitaxis] (PMID 28621308)
- the compound results in increased negative gravitaxis (PMID 28621308)
- P38B gene mutant form affects the reaction [the compound results in increased negative regulation of locomotion involved in locomotory behavior] (PMID 28621308)
- P53 gene mutant form affects the reaction [the compound results in increased negative regulation of locomotion involved in locomotory behavior] (PMID 28621308)
- the compound results in increased negative regulation of locomotion involved in locomotory behavior (PMID 28621308)
- the compound affects walking behavior (PMID 28013218)

Compound: Toluene (MeSH D014050)
